A schematic representation showing the miR-34b-5p-mediated MDA5 signaling pathway during ALV-J infections
MiR-34b-5p Suppresses Melanoma Differentiation-Associated Gene 5 (MDA5) Signaling Pathway to Promote Avian Leukosis Virus Subgroup J (ALV-J)-Infected Cells Proliferaction and ALV-J Replication. Zhenhui Li, et al. Front Cell Infect Microbiol. 2017;7:17. PMC5276853, F8

A schematic representation showing the miR-34b-5p-mediated MDA5 signaling pathway during ALV-J infections. This model is based on knowledge of the MDA5-mediated signaling pathway. As a member of the RLH family, MDA5 can detect ALV-J infections in the cytoplasm. Abnormal expression of miR-34b-5p suppressed the function of MDA5, which triggered the signal transduction cascade to induce an IFNβ response and which, in turn, upregulated downstream antiviral genes (PKR, OAS, Mx1, and MHC class I). MiR-34b-5p inhibited the expression of MDA5, and led to increased proliferation and migration of the ALV-J-infected cells, and promoted ALV-J replication. ALV-J, Avian leukosis virus subgroup J; IFNβ, interferon-β; MDA5, melanoma differentiation-associated gene 5; MHC, major histocompatibility complex; Mx1, myxovirus (influenza virus) resistance 1, interferon-inducible protein p78 (mouse); OAS, 2′, 5′-oligoadenylate synthetase; PKR, double-stranded RNA-dependent protein kinase; RLH, retinoic acid-inducible gene I-like helicases.

Candidate Homo sapiens genes, from OCR of the figure and alias matching: IFIH1, ISYNA1, MAVS, IRF3, IFNB1, EIF2AK2, HLA-C, SMOC1
